EC 2.7.2.1: acetate kinase (BRENDA) (part 2 of 4)
Reaction: ATP + acetate = ADP + acetyl phosphate

Singh-Wissmann, K.; Ingram-Smith, C.; Miles, R.D.; Ferry, J.G. Identification of essential glutamates in the acetate kinase from Methanosarcina thermophila (1998), J. Bacteriol., 180, 1129-1134.
Organisms: Methanosarcina thermophila
Natural substrates and products: ATP + acetate <=> ADP + acetyl phosphate
Inhibitors (-): not inactivated by N-ethylmaleimide; N-ethylmaleimide
KM: 0.7 mM for ATP (pH 7.0, 20°C, mutant E334A, produced in E. coli); 1 mM for ATP (pH 7.0, 20°C, unaltered enzyme, produced in E. coli); 1.1 mM for ATP (pH 7.0, 20°C, mutant E32A, produced in E. coli); 1.4 mM for ATP (pH 7.0, 20°C, mutants E97A, E97D, E97Q, produced in E. coli); 1.6 mM for ATP (pH 7.0, 20°C, mutant E385C, produced in E. coli); 2 mM for ATP (pH 7.0, 20°C, mutant E385Q, produced in E. coli); 2.3 mM for acetate (pH 7.0, 20°C, mutant E97A, produced in E. coli); 2.8 mM for ATP; 4 mM for acetate (pH 7.0, 20°C, mutant E97Q, produced in E. coli); 4.3 mM for ATP (pH 7.0, 20°C, mutant E385D, produced in E. coli); 4.5 mM for ATP; 6.9 mM for ATP (pH 7.0, 20°C, mutant E385A, produced in E. coli); 7.2 mM for acetate (pH 7.0, 20°C, mutant E97D, produced in E. coli); 15 mM for acetate (pH 7.0, 20°C, mutant E334A, produced in E. coli); 17 mM for acetate (pH 7.0, 20°C, mutant E385C, produced in E. coli); 19 mM for acetate (pH 7.0, 20°C, unaltered enzyme, produced in E. coli); 22 mM for acetate; 26 mM for acetate (pH 7.0, 20°C, mutant E32A, produced in E. coli); 44 mM for acetate (pH 7.0, 20°C, mutant E385Q, produced in E. coli); 86 mM for acetate (pH 7.0, 20°C, mutant E385A, produced in E. coli); 337 mM for acetate (pH 7.0, 20°C, mutant E385D, produced in E. coli)
Specific activity: 4 µmol/min/mg (mutant E384A)
Variants: E384A (site-directed mutagenesis); E384D (site-directed mutagenesis); E384Q (site-directed mutagenesis)
Subunits: dimer
Cloning: wild-type and mutant acetate kinase genes subcloned in to the T7-based expression vector pET15b

Ingram-Smith, C.; Barber, R.D.; Ferry, J.G. The role of histidines in the acetate kinase from Methanosarcina thermophila (2000), J. Biol. Chem., 275, 33765-33770.
Organisms: Methanosarcina thermophila
Inhibitors (-): diethyldicarbonate
KM: 0.7 mM for ATP (pH 7.0, 37°C, mutant H180A, produced in E. coli); 1.4 mM for ATP (pH 7.0, 37°C, mutant H180R, produced in E. coli); 1.5 mM for ATP (pH 7.0, 37°C, mutant H123A, produced in E. coli); 1.7 mM for ATP (pH 7.0, 37°C, mutant H90A, produced in E. coli); 1.9 mM for ATP (pH 7.0, 37°C, mutant H208A, produced in E. coli); 2 mM for ATP (pH 7.0, 37°C, unaltered wild-type enzyme, produced in E. coli); 2.7 mM for ATP (pH 7.0, 37°C, mutant H184A, produced in E. coli); 2.8 mM for ATP (pH 7.0, 37°C, authentic wild-type enzyme); 3 mM for ATP (pH 7.0, 37°C, mutant H60A, produced in E. coli); 3.7 mM for ATP (pH 7.0, 37°C, mutant H180Q, produced in E. coli); 4.6 mM for ATP (pH 7.0, 37°C, mutant H180N, produced in E. coli); 4.7 mM for ATP (pH 7.0, 37°C, mutant H180D, produced in E. coli); 5.8 mM for ATP (pH 7.0, 37°C, mutant H94A, produced in E. coli); 6.2 mM for ATP (pH 7.0, 37°C, mutant H180E, produced in E. coli); 6.3 mM for ATP (pH 7.0, 37°C, mutant H180K, produced in E. coli); 10 mM for acetate (pH 7.0, 37°C, mutant H180R, produced in E. coli); 13 mM for acetate (pH 7.0, 37°C, mutant H180D, produced in E. coli); 14 mM for acetate (pH 7.0, 37°C, mutant H180Q, produced in E. coli); 15 mM for acetate (pH 7.0, 37°C, mutant H184A, produced in E. coli); 16 mM for acetate (pH 7.0, 37°C, mutant H123A, produced in E. coli); 17 mM for acetate (pH 7.0, 37°C, mutant H180E, H180N, produced in E. coli); 18 mM for acetate (pH 7.0, 37°C, unaltered wild-type enzyme, produced in E. coli); 19 mM for acetate (pH 7.0, 37°C, mutant H180K, produced in E. coli); 20 mM for acetate (pH 7.0, 37°C, mutant H60A, produced in E. coli); 22 mM for acetate (pH 7.0, 37°C, authentic wild-type enzyme); 33 mM for acetate (pH 7.0, 37°C, mutant H208A, produced in E. coli); 56 mM for ATP (pH 7.0, 37°C, mutant H180A, produced in E. coli); 66 mM for acetate (pH 7.0, 37°C, mutant H94A, produced in E. coli); 330 mM for acetate (pH 7.0, 37°C, mutant H90A, produced in E. coli)
Variants: H123A (site-directed mutagenesis); H152A (site-directed mutagenesis); H180A (site-directed mutagenesis); H180R (site-directed mutagenesis); H184A (site-directed mutagenesis); H208A (site-directed mutagenesis); H60A (site-directed mutagenesis); H90A (site-directed mutagenesis); H94A (site-directed mutagenesis)
Cloning: wild-type and variant acetate kinases are overproduced in Escherichia coli BL21(DE3)

Singh-Wissmann, K.; Miles, R.D.; Ingram-Smith, C.; Ferry, J.G. Identification of essential arginines in the acetate kinase from Methanosarcina thermophila (2000), Biochemistry, 39, 3671-3677.
Organisms: Methanosarcina thermophila
Natural substrates and products: ATP + acetate <=> ADP + acetyl phosphate
Inhibitors (-): Phenylglyoxal
KM: 0.9 mM for ATP (pH 7.6, 37°C, mutant R340L); 1 mM for ATP (pH 7.6, 37°C, wild-type and mutant R175K); 1.3 mM for ATP (pH 7.6, 37°C, mutant R340K); 1.4 mM for ATP; 2.3 mM for acetate; 2.8 mM for ATP (pH 7.6, 37°C, recombinant wild-type); 3 mM for ATP (pH 7.6, 37°C, mutant R285K, R285L); 3.4 mM for ATP (pH 7.6, 37°C, mutant R241K); 3.9 mM for ATP (pH 7.6, 37°C, mutant R91K); 4 mM for acetate (pH 7.6, 37°C, mutant R175K); 6 mM for ATP (pH 7.6, 37°C, mutant R285A, R91A); 7.2 mM for acetate; 19 mM for acetate (pH 7.6, 37°C); 20 mM for acetate (pH 7.6, 37°C, mutant R340L); 42 mM for acetate (pH 7.6, 37°C, mutant R340K); 129 mM for acetate (pH 7.6, 37°C, mutant R285L); 206 mM for acetate (pH 7.6, 37°C, mutant R285A); 219 mM for acetate (pH 7.6, 37°C, mutant R285K); 260 mM for acetate (pH 7.6, 37°C, mutant R91K)
Variants: R175K (site-directed mutagenesis); R285A (site-directed mutagenesis); R285K (site-directed mutagenesis); R285L (site-directed mutagenesis); R340K (site-directed mutagenesis); R340L (site-directed mutagenesis); R91K (site-directed mutagenesis)
Cloning: wild-type and mutant acetate kinase genes subcloned in to the T7-based expression vector pET15b
Purification: purified wild-type and recombinant enzymes, R175L and R340A are unstable and cannot be purified

Knorr, R.; Ehrmann, M.A.; Vogel, R.F. Cloning, expression, and characterization of acetate kinase from Lactobacillus sanfranciscensis (2001), Microbiol. Res., 156, 267-277.
Organisms: Fructilactobacillus sanfranciscensis
Protein: ackA (Q9F1X7) (DSM20451, same nucleotide sequence accession number in EMBL/GenBank)
Natural substrates and products: ATP + acetate <=> ADP + acetyl phosphate (key enzyme and responsible for dephosphorylation of acetyl phosphate with the concomitant production of acetate and ATP)
Substrates and products: ATP + acetate <=> ADP + acetyl phosphate
Metals and ions: Mg2+; Mn2+
KM: 0.3 mM for ADP (pH 7.5, 30°C); 0.6 mM for ATP (pH 7.5, 30°C); 1 mM for acetyl phosphate (pH 7.5, 30°C); 48 mM for acetate (pH 7.5, 30°C)
Specific activity: 190 U/mg
Molecular weight: 45000 Da (SDS-PAGE); 57000 Da (gel filtration)
pH optimum: 7.5
Temperature optimum: 53 °C
Temperature range: 80 °C
Thermal stability: 60-90 °C (stable for 30 min at 60°C, loses activity after 30 min at 70°C, 10 min at 80°C and 5 min at 90°C)
Cloning: ack gene identified by PCR, heterologously expressed in Escherichia coli JM 109
Purification: recombinant enzyme

Miles, R.D.; Iyer, P.P.; Ferry, J.G. Site-directed mutational analysis of active site residues in the acetate kinase from Methanosarcina thermophila (2001), J. Biol. Chem., 276, 45059-45064.
Organisms: Methanosarcina thermophila
Natural substrates and products: ATP + acetate <=> ADP + acetyl phosphate
Metals and ions: Ca2+; Mg2+; Mn2+
KM: 1.5 mM for ATP; 2.13 mM for ATP (pH 7.4, 37°C, wild-type); 3 mM for ATP (pH 7.4, 37°C, mutant N211A); 3.1 mM for ATP (pH 7.4, 37°C, mutant D148A); 3.2 mM for ATP (pH 7.4, 37°C, mutant S10A); 3.62 mM for ATP (pH 7.4, 37°C, mutant K14R); 3.7 mM for ATP (pH 7.4, 37°C, mutant S12T); 4.3 mM for ATP (pH 7.4, 37°C, mutant S10T); 4.5 mM for ATP (pH 7.4, 37°C, mutant S11A); 5 mM for ATP (pH 7.4, 37°C, mutant N7D, D148E); 5.2 mM for ATP (pH 7.4, 37°C, mutant K14A); 5.8 mM for ATP (pH 7.4, 37°C, mutant S10T); 6.8 mM for ATP (pH 7.4, 37°C, mutant S11T); 7 mM for ATP (pH 7.4, 37°C, mutant N7A); 7.3 mM for ATP (pH 7.4, 37°C, mutant S12A); 7.7 mM for ATP (pH 7.4, 37°C, mutant E384A); 48 mM for acetate (pH 7.4, 37°C, wild-type); 66 mM for acetate; 111 mM for acetate (pH 7.4, 37°C, mutant N211A); 170 mM for acetate (pH 7.4, 37°C, mutant D148A); 200 mM for acetate (pH 7.4, 37°C, mutant S11A); 239 mM for acetate (pH 7.4, 37°C, mutant K14R); 266 mM for acetate (pH 7.4, 37°C, mutant S10T); 333 mM for acetate (pH 7.4, 37°C, mutant S12T); 390 mM for acetate (pH 7.4, 37°C, mutant D148N); 693 mM for acetate (pH 7.4, 37°C, mutant N7D); 814 mM for acetate (pH 7.4, 37°C, mutant S10A); 1573 mM for acetate (pH 7.4, 37°C, mutant S11T)
Specific activity: 0.28 µmol/min/mg (mutant D148A); 3.4 µmol/min/mg (mutant E384A); 9 µmol/min/mg (mutant S10A); 13 µmol/min/mg (mutant N7A); 19 µmol/min/mg (mutant S12A); 102 µmol/min/mg (mutant K14A); 324 µmol/min/mg (mutant S11A); 539 µmol/min/mg (mutant N211A); 584 µmol/min/mg (wild-type)
Variants: D148A (site-directed mutagenesis); D148E (site-directed mutagenesis); D148N (site-directed mutagenesis); E384A (site-directed mutagenesis); K14A (site-directed mutagenesis); K14R (site-directed mutagenesis); N211A (site-directed mutagenesis); N7A (site-directed mutagenesis); S10A (site-directed mutagenesis); S11A (site-directed mutagenesis); S12A (site-directed mutagenesis)
Cloning: cloned and hyper-expressed in Escherichia coli

Yu, L.; Ishida, T.; Ozawa, K.; Akutsu, H.; Horiike, K. Purification and characterization of homo- and hetero-dimeric acetate kinases from the sulfate-reducing bacterium Desulfovibrio vulgaris (2001), J. Biochem., 129, 411-421.
Organisms: Desulfovibrio vulgaris, Desulfovibrio vulgaris Miyazaki F.
Protein: Miyazaki F. [Desulfovibrio vulgaris, Desulfovibrio vulgaris Miyazaki F.]
Natural substrates and products: ATP + acetate <=> ADP + acetyl phosphate [Desulfovibrio vulgaris, Desulfovibrio vulgaris Miyazaki F.]
Metals and ions: Mg2+ [Desulfovibrio vulgaris]
Inhibitors (-): acetyl phosphate (product inhibition) [Desulfovibrio vulgaris]
KM: 1.12 mM for ADP (pH 7.5, 25°C) [Desulfovibrio vulgaris]
Specific activity: 19.6 µmol/min/mg (isoenzyme AK-II) [Desulfovibrio vulgaris]; 28.3 µmol/min/mg (isoenzyme AK-I) [Desulfovibrio vulgaris]
Subunits: dimer (1 * 49300 + 1 * 47800, isoenzyme AK-II, alphaSalphaL heterodimer, SDS-PAGE) [Desulfovibrio vulgaris]; dimer (2 * 47800, isoenzyme AK-I, alphaS2 homodimer, SDS-PAGE) [Desulfovibrio vulgaris]
Molecular weight: 47800 Da (1 * 49300 + 1 * 47800, isoenzyme AK-II, alphaSalphaL heterodimer, SDS-PAGE) [Desulfovibrio vulgaris]; 47800 Da (2 * 47800, isoenzyme AK-I, alphaS2 homodimer, SDS-PAGE) [Desulfovibrio vulgaris]; 49300 Da (1 * 49300 + 1 * 47800, isoenzyme AK-II, alphaSalphaL heterodimer, SDS-PAGE) [Desulfovibrio vulgaris]; 76400 Da (isoenzyme AK-I, gel filtration) [Desulfovibrio vulgaris]
pH optimum: 7-8.5 [Desulfovibrio vulgaris]
pH range: 5.5-9.5 [Desulfovibrio vulgaris]
Storage: -20°C, can be stored in 50 mM Tris-HCl, pH 7.4, 0.3 M NaCl and 2 mM dithiothreitol for several months without loss of activity [Desulfovibrio vulgaris]
Purification: 2 isoenzymes purified [Desulfovibrio vulgaris]

Ito, K.; Nakagawa, K.; Murakami, S.; Arakawa, H.; Maeda, M. Highly sensitive simultaneous bioluminescent measurement of acetate kinase and pyruvate phosphate dikinase activities using a firefly luciferase-luciferin reaction and its application to a tandem bioluminescent enzyme immunoassay (2003), Anal. Sci., 19, 105-109.
Organisms: Geobacillus stearothermophilus
Natural substrates and products: ATP + acetate <=> ADP + acetyl phosphate

Hasona, A.; Kim, Y.; Healy, F.G.; Ingram, L.O.; Shanmugam, K.T. Pyruvate formate lyase and acetate kinase are essential for anaerobic growth of Escherichia coli on xylose (2004), J. Bacteriol., 186, 7593-7600.
Organisms: Escherichia coli
Variants: mutant with no enzymic activity, fails to grow in xylose minimal medium under anaerobic conditions but grows anaerobically with arabinose

Ingram-Smith, C.; Gorrell, A.; Lawrence, S.H.; Iyer, P.; Smith, K.; Ferry, J.G. Characterization of the acetate binding pocket in the Methanosarcina thermophila acetate kinase (2005), J. Bacteriol., 187, 2386-2394.
Organisms: Methanosarcina thermophila
Reaction and mechanism: ATP + acetate = ADP + acetyl phosphate (residue F179 is essential for catalysis)
Substrates and products: acetyl phosphate + hydroxylamine <=> acetyl hydroxamate + phosphate; ATP + acetate <=> ADP + acetyl phosphate; ATP + butyrate <=> ADP + butyryl phosphate; ATP + propionate <=> ADP + propionyl phosphate
KM: 0.0499 mM for ATP (mutant V93A, pH 7.0); 0.0506 mM for ATP (mutant F179A, pH 7.0); 0.0542 mM for ATP (mutant P232A, pH 7.0); 0.0576 mM for ATP (mutant L122A, pH 7.0); 0.0687 mM for ATP (mutant V93G, pH 7.0); 0.0713 mM for ATP (wild-type, pH 7.0); 0.15 mM for acetyl phosphate (mutant F179A, pH 7.4); 0.34 mM for acetyl phosphate (wild-type, pH 7.4); 0.5 mM for acetyl phosphate (mutant L122A, pH 7.4); 0.71 mM for acetyl phosphate (mutant V93G, pH 7.4); 0.74 mM for acetyl phosphate (mutant V93A, pH 7.4); 1.19 mM for acetyl phosphate (mutant P232A, pH 7.4); 1.5 mM for acetate (wild-type, pH 7.0); 6.2 mM for propionate (mutant V93A, pH 7.0); 10.4 mM for acetate (mutant F179A, pH 7.0); 10.7 mM for propionate (mutant L122A, pH 7.0); 11 mM for propionate (mutant F179A, pH 7.0); 14.4 mM for propionate (wild-type, pH 7.0); 19.5 mM for acetate (mutant L122A, pH 7.0); 21.4 mM for acetate (mutant V93A, pH 7.0); 25 mM for propionate (mutant V93G, pH 7.0); 32 mM for acetate (mutant P232A, pH 7.0); 33.4 mM for Butyrate (mutant V93A, pH 7.0); 39 mM for Butyrate (wild-type, pH 7.0); 39.5 mM for acetate (mutant V93G, pH 7.0); 46 mM for propionate (mutant P232A, pH 7.0); 63 mM for Butyrate (mutant V93G, pH 7.0)
kcat: 0.18 s-1 for Butyrate (wild-type, pH 7.0); 0.37 s-1 for propionate (mutant F179A, pH 7.0); 2.2 s-1 for ATP (mutant F179A, pH 7.0); 6.7 s-1 for propionate (mutant L122A, pH 7.0); 8.5 s-1 for propionate (mutant P232A, pH 7.0); 12 s-1 for acetyl phosphate (mutant F179A, pH 7.4); 42.4 s-1 for Butyrate (mutant V93A, pH 7.0); 132 s-1 for ATP (mutant P232A, pH 7.0); 150 s-1 for ATP (mutant L122A, pH 7.0); 218 s-1 for propionate (wild-type, pH 7.0); 294 s-1 for Butyrate (mutant V93G, pH 7.0); 347 s-1 for ATP (mutant V93G, pH 7.0); 840 s-1 for propionate (mutant V93G, pH 7.0); 844 s-1 for ATP (mutant V93A, pH 7.0); 1029 s-1 for propionate (mutant V93A, pH 7.0); 1039 s-1 for acetyl phosphate (mutant L122A, pH 7.4); 1055 s-1 for ATP (wild-type, pH 7.0); 2396 s-1 for acetyl phosphate (mutant P232A, pH 7.4); 2572 s-1 for acetyl phosphate (mutant V93G, pH 7.4); 2680 s-1 for acetyl phosphate (wild-type, pH 7.4); 3869 s-1 for acetyl phosphate (mutant V93A, pH 7.4)
Variants: F179A (reduced catalytic efficiency with all substrates tested); L122A (reduced catalytic efficiency with all substrates tested); P232A (reduced catalytic efficiency with all substrates tested); V93A (improved catalytic efficiency with propionate and butyrate); V93G (improved catalytic efficiency with propionate and butyrate)

Gorrell, A.; Lawrence, S.H.; Ferry, J.G. Structural and kinetic analyses of arginine residues in the active site of the acetate kinase from Methanosarcina thermophila (2005), J. Biol. Chem., 280, 10731-10742.
Organisms: Methanosarcina thermophila
Protein: ackA (P38502)
Substrates and products: acetyl phosphate + hydroxylamine <=> acetyl hydroxamate + phosphate; ATP + acetate <=> ADP + acetyl phosphate
Inhibitors (-): adenosine 5'-(gamma-thio)triphosphate
Ki: 0.24 mM for adenosine 5'-(gamma-thio)triphosphate (pH 7.0)
KM: 0.016 mM for ATP (mutant R91A, pH 7.0); 0.063 mM for ADP (mutant R91A, pH 7.4); 0.063 mM for ADP (mutant R91L, pH 7.4); 0.068 mM for ATP (mutant R91A, pH 7.0, presence of 200 mM guanidine/HCl); 0.068 mM for ATP (wild-type, pH 7.0, presence of 200 mM guanidine/HCl); 0.076 mM for ATP (mutant R91K, pH 7.0); 0.08 mM for ATP (wild-type, pH 7.0); 0.098 mM for ADP (wild-type, pH 7.4); 0.145 mM for ATP (mutant R91L, pH 7.0); 0.168 mM for ADP (mutant R91K, pH 7.4); 0.21 mM for ADP (mutant R241A, pH 7.4); 0.264 mM for ATP (mutant R241A, pH 7.0, presence of 200 mM guanidine/HCl); 0.297 mM for ATP (mutant R241A, pH 7.0); 0.47 mM for acetyl phosphate (wild-type, pH 7.4); 0.578 mM for ADP (mutant R241K, pH 7.4); 0.61 mM for acetyl phosphate (mutant R91K, pH 7.4); 0.84 mM for acetyl phosphate (mutant R241A, pH 7.4); 0.92 mM for acetyl phosphate (mutant R241K, pH 7.4); 1.26 mM for ADP (mutant R241L, pH 7.4); 1.36 mM for acetyl phosphate (mutant R91A, pH 7.4); 1.64 mM for acetyl phosphate (mutant R241L, pH 7.4); 2.3 mM for acetyl phosphate (mutant R91L, pH 7.4); 2.7 mM for acetate (wild-type, pH 7.0); 11.4 mM for ATP (mutant R241K, pH 7.0); 17 mM for ATP (mutant R241L, pH 7.0); 24 mM for acetate (wild-type, pH 7.0, presence of 200 mM guanidine/HCl); 30 mM for acetate (mutant R241A, pH 7.0, presence of 200 mM guanidine/HCl); 70 mM for acetate (mutant R91K, pH 7.0); 77 mM for acetate (mutant R241K, pH 7.0); 83 mM for acetate (mutant R91A, pH 7.0, presence of 200 mM guanidine/HCl); 250 mM for acetate (mutant R91A, pH 7.0); 270 mM for acetate (mutant R241L, pH 7.0); 420 mM for acetate (mutant R91L, pH 7.0); 710 mM for acetate (mutant R241A, pH 7.0)
kcat: 0.11 s-1 for ATP (mutant R91A, pH 7.0); 0.22 s-1 for ATP (mutant R91L, pH 7.0); 0.42 s-1 for ADP (mutant R241L, pH 7.4); 0.68 s-1 for ATP (mutant R241A, pH 7.0); 1.3 s-1 for ATP (mutant R241K, pH 7.0); 1.38 s-1 for ATP (mutant R241L, pH 7.0); 3.5 s-1 for ADP (mutant R91A, pH 7.4); 3.7 s-1 for ATP (mutant R91K, pH 7.0); 4.5 s-1 for ADP (mutant R241A, pH 7.4); 4.5 s-1 for ADP (mutant R241K, pH 7.4); 7.7 s-1 for ADP (mutant R91L, pH 7.4); 23 s-1 for ADP (mutant R91K, pH 7.4); 913 s-1 for ATP (wild-type, pH 7.0); 1260 s-1 for ADP (wild-type, pH 7.4)
Variants: R241A (severe decrease in kinetic parameters); R241L (severe decrease in kinetic parameters); R91A (severe decrease in kinetic parameters); R91K (severe decrease in kinetic parameters); R91L (severe decrease in kinetic parameters)
Crystal structure: in presence of substrate and transition states analogues

Iyer, P.; Ferry, J.G. Acetate kinase from Methanosarcina thermophila, a key enzyme for methanogenesis (2005), Methods Biotechnol., 17, 239-246.
Organisms: Methanosarcina thermophila
Substrates and products: acetyl phosphate + hydroxylamine <=> acetyl hydroxamate + phosphate; ATP + acetate <=> ADP + acetyl phosphate; ATP + butyrate <=> ADP + butyryl phosphate (2% of reactivity with acetate); ATP + ethanol <=> ADP + ethyl phosphate (1% of reactivity with acetate); ATP + formate <=> ADP + formyl phosphate (2% of reactivity with acetate); ATP + glycerol <=> ADP + glycerol phosphate (1% of reactivity with acetate); ATP + glycine <=> ADP + glycyl phosphate (1% of reactivity with acetate); ATP + glycolic acid <=> ADP + ? (4% of reactivity with acetate); ATP + propionate <=> ADP + propionyl phosphate
KM: assay methods for both directions of reaction; 2.8 mM for acetate (mutant E97D, pH 7.5, 37°C); 22 mM for acetate (wild-type, pH 7.5, 37°C); 24 mM for propionate (wild-type, pH 7.5, 37°C)
kcat: 190 s-1 for acetate (mutant E97D, pH 7.5, 37°C); 1042 s-1 for acetate (wild-type, pH 7.5, 37°C)
Variants: E97D (reduction of both Km and kcat-value)
Application: synthesis (protocol for overproduction of enzyme)

Suwannakham, S.; Huang, Y.; Yang, S.T. Construction and characterization of ack knock-out mutants of Propionibacterium acidipropionici for enhanced propionic acid fermentation (2006), Biotechnol. Bioeng., 94, 383-395.
Organisms: Acidipropionibacterium acidipropionici
Protein: ack (Q5BM21) (strain ATCC 4875)
Substrates and products: ATP + acetate -> ADP + acetyl phosphate
Cofactors: ATP
Names used: ACK

Ren, N.Q.; Lin, H.L.; Zhang, K.; Zheng, G.X.; Duan, Z.J.; Lin, M. Cloning, expression, and characterization of an acetate kinase from a high rate of biohydrogen bacterial strain Ethanoligenens sp. hit B49 (2007), Curr. Microbiol., 55, 167-172.
Organisms: Ethanoligenens harbinense
Protein: ackA (Q2N1I6) (strain hit B49)
Substrates and products: ATP + acetate -> ADP + acetyl phosphate
Cofactors: ATP
Specific activity: 42.12 µmol/min/mg (at 30°C)
Molecular weight: 43220 Da (calculated from amino acid sequence)
pI: 5.93 (calculated from amino acid sequence)
Cloning: expressed in Escherichia coli BL21(DE3) cells
Purification: using imidazole elution [20 mM Tris-HCl, pH 7.9, 0.5 M NaCl, 10% glycerol, 8 M urea, 1 mM PMSF (pH 7.9)] buffers containing final concentrations of imidazole (100 mM, 200 mM, and 1 M imidazole)
Renaturation: using 1 mol/l urea, 50 mM Tris-HCl, pH 8.0, 10 mM reduced glutathione, 2 mmol GSSG, 1 mM FeCl2, 2 mM dithiothreitol, and 10% glycerol, the renaturation yield is 14.36%
Names used: ACK

Baldock, M.I.; Denger, K.; Smits, T.H.; Cook, A.M. Roseovarius sp. strain 217: aerobic taurine dissimilation via acetate kinase and acetate-CoA ligase (2007), FEMS Microbiol. Lett., 271, 202-206.
Organisms: Roseovarius sp., Roseovarius sp. 217
Substrates and products: ATP + acetate -> ADP + acetyl phosphate [Roseovarius sp., Roseovarius sp. 217]
Cofactors: ATP [Roseovarius sp.]
Names used: ACK [Roseovarius sp.]

Ingram-Smith, C.; Martin, S.R.; Smith, K.S. Acetate kinase: not just a bacterial enzyme (2006), Trends Microbiol., 14, 249-253.
Organisms: Aspergillus fumigatus, Aspergillus nidulans, Bacillus subtilis, Borreliella burgdorferi, Chaetomium globosum, Chlamydomonas reinhardtii, Coccidioides immitis, Coprinopsis cinerea, Cryptococcus neoformans, Cupriavidus necator, Entamoeba histolytica, Enterococcus faecalis, Fusarium graminearum, Helicobacter pylori, Histoplasma capsulatum, Lactobacillus acidophilus, Lactococcus lactis, Listeria monocytogenes, Mesoplasma florum, Methanosarcina acetivorans, Methanosarcina mazei, Methanosarcina thermophila, Mycoplasma pneumoniae, Neurospora crassa, Oceanobacillus iheyensis, Parastagonospora nodorum, Phanerodontia chrysosporium, Phytophthora ramorum, Phytophthora sojae, Pyricularia grisea, Salmonella enterica, Sclerotinia sclerotiorum, Staphylococcus aureus, Streptococcus pneumoniae, Trichoderma reesei, Uncinocarpus reesii, Ustilago maydis
Substrates and products: ATP + acetate -> ADP + acetyl phosphate [Staphylococcus aureus, Chlamydomonas reinhardtii, Bacillus subtilis, Aspergillus nidulans, Neurospora crassa, Entamoeba histolytica, Lactococcus lactis, Enterococcus faecalis, Streptococcus pneumoniae, Coprinopsis cinerea, Helicobacter pylori, Cupriavidus necator, Salmonella enterica, Ustilago maydis, Sclerotinia sclerotiorum, Cryptococcus neoformans, Lactobacillus acidophilus, Pyricularia grisea, Methanosarcina thermophila, Trichoderma reesei, Phanerodontia chrysosporium, Aspergillus fumigatus, Mycoplasma pneumoniae, Fusarium graminearum, Chaetomium globosum, Listeria monocytogenes, Coccidioides immitis, Methanosarcina mazei, Borreliella burgdorferi, Histoplasma capsulatum, Phytophthora sojae, Mesoplasma florum, Methanosarcina acetivorans, Parastagonospora nodorum, Oceanobacillus iheyensis, Uncinocarpus reesii, Phytophthora ramorum]
Cofactors: ATP [Staphylococcus aureus, Chlamydomonas reinhardtii, Bacillus subtilis, Aspergillus nidulans, Neurospora crassa, Entamoeba histolytica, Lactococcus lactis, Enterococcus faecalis, Streptococcus pneumoniae, Coprinopsis cinerea, Helicobacter pylori, Cupriavidus necator, Salmonella enterica, Ustilago maydis, Sclerotinia sclerotiorum, Cryptococcus neoformans, Lactobacillus acidophilus, Pyricularia grisea, Methanosarcina thermophila, Trichoderma reesei, Phanerodontia chrysosporium, Aspergillus fumigatus, Mycoplasma pneumoniae, Fusarium graminearum, Chaetomium globosum, Listeria monocytogenes, Coccidioides immitis, Methanosarcina mazei, Borreliella burgdorferi, Histoplasma capsulatum, Phytophthora sojae, Mesoplasma florum, Methanosarcina acetivorans, Parastagonospora nodorum, Oceanobacillus iheyensis, Uncinocarpus reesii, Phytophthora ramorum]

Gorrell, A.; Ferry, J.G. Investigation of the Methanosarcina thermophila acetate kinase mechanism by fluorescence quenching (2007), Biochemistry, 46, 14170-14176.
Organisms: Methanosarcina thermophila
Protein: ackA (P38502)
Reaction and mechanism: ATP + acetate = ADP + acetyl phosphate (roles for the arginine residues Arg241 and Arg91 in transition state stabilization for catalysis but not in nucleotide binding determined, experimental evidence for domain motion)
Natural substrates and products: ATP + acetate <=> ADP + acetyl phosphate
Substrates and products: ATP + acetate <=> ADP + acetyl phosphate (catalytic mechanism, roles for the arginine residues Arg241 and Arg91 in transition state stabilization for catalysis but not in nucleotide binding determined, experimental evidence for domain motion)
Cofactors: ATP
Metals and ions: Mg2+ (binding constants of enzyme variants with ADP measured)
KM: 0.053 mM for ATP (Q43W, mutant); 0.08 mM for ATP (wild-type); 0.08 mM for ATP (R241A/Q43W, double mutant); 0.098 mM for ADP (wild-type); 0.147 mM for ADP (R91A/Q43W, double mutant); 0.164 mM for ADP (R91K/Q43W, double mutant); 0.173 mM for ADP (Q43W, mutant); 0.234 mM for ATP (R91K/Q43W, double mutant); 0.239 mM for ADP (R241A/Q43W, double mutant); 0.26 mM for acetyl phosphate (Q43W); 0.33 mM for acetyl phosphate (R241/Q43W); 0.47 mM for acetyl phosphate (wild-type); 0.539 mM for ATP (R91A/Q43W, double mutant); 0.692 mM for ADP (R241K/Q43W); 1.02 mM for acetyl phosphate (R241K/Q43W); 1.08 mM for acetyl phosphate (R91K/Q43W); 1.3 mM for ATP (R241K/Q43W, double mutant); 2.58 mM for acetyl phosphate (R91A/Q43W); 2.7 mM for acetate (wild-type); 5.8 mM for acetate (R241A/Q43W, double mutant); 12.4 mM for acetate (Q43W, mutant); 48 mM for acetate (R91K/Q43W, double mutant); 179 mM for acetate (R241K/Q43W, double mutant)
kcat: 0.4 s-1 for ATP (R241K/Q43W, double mutant); 1.83 s-1 for ATP (R241A/Q43W, double mutant); 2.07 s-1 for ATP (R91A/Q43W, double mutant); 2.63 s-1 for ADP (R91A/Q43W, double mutant); 10.5 s-1 for ADP (R241K/Q43W, double mutant); 11.8 s-1 for ATP (R91K/Q43W, double mutant); 14.6 s-1 for ADP (R241A/Q43W, double mutant); 25.7 s-1 for ADP (R91K/Q43W, double mutant); 699 s-1 for ATP (Q43W, mutant); 913 s-1 for ATP (wild-type); 1255 s-1 for ADP (wild-type); 2650 s-1 for ADP (Q43W, mutant)
Specific activity: catalytic mechanism analyzed in wild-type and mutant variants, binding constants for the nucleotide substrates indicate that Arg241 is involved in transition state stabilization and not directly involved in nucleotide recognition or binding, or in the domain closure required for catalysis, binding constants of the nucleotide substrates for Arg91 suggest that this residue has a role in transition state stabilization, evidence for domain motion dependent upon nucleotide ligand binding presented, suggestion that Arg91 is important for closure of domain I onto domain II for catalysis
Variants: Q43W (site-directed mutagenesis, single mutant); R241A/Q43W (site-directed mutagenesis, double mutant); R241K/Q43W (site-directed mutagenesis, double mutant); R91A/Q43W (site-directed mutagenesis, double mutant); R91K/Q43W (site-directed mutagenesis, double mutant)
Cloning: overexpressed in Escherichia coli BL21(DE3)
Purification: judged by SDS-PAGE

Mukhopadhyay, S.; Hasson, M.S.; Sanders, D.A. A continuous assay of acetate kinase activity: measurement of inorganic phosphate release generated by hydroxylaminolysis of acetyl phosphate (2008), Bioorg. Chem., 36, 65-69.
Organisms: Thermotoga maritima
Protein: ackA (Q9WYB1)
Natural substrates and products: ATP + acetate -> ADP + acetyl phosphate
Substrates and products: acetyl phosphate + hydroxylamine -> acetyl hydroxamate + phosphate (high-energy acetyl phosphate reacts with hydroxylamine forming acetyl hydroxamate and inorganic phosphate); ATP + acetate -> ADP + acetyl phosphate (enzyme assay developed that can measure the released phosphate at a nanomolar level)
Inhibitors (-): hydroxylamine (inhibits acetate kinase reaction in a nonlinear and noncompetitive fashion, substantial inhibition at concentrations of 704 mM and minimal inhibition at concentrations of 250 microM hydroxylamine)
KM: lower Km of the Thermotoga maritima acetate kinase for acetate measured than that determined by earlier assay methods
Specific activity: continuous assay, spectrophotometric quantification of phosphate achieved through measurement of the phosphorylysis of 2-amino-6-mercapto-7-methyl-purine riboside (MESG) to ribose-1-phosphate and 2-amino-6-mercapto-7-methyl-purine (MES) by purine nucleoside phosphorylase, sensitivity of the assay is in the range of 2-150 microM
pH optimum: 7.5 (assay at)
pH range: 6.5-8.5 (assay can be performed over pH range of)
Temperature optimum: 37 °C (assay at)
Purification: gel filtration

Halbedel, S.; Eilers, H.; Jonas, B.; Busse, J.; Hecker, M.; Engelmann, S.; Stuelke, J. Transcription in Mycoplasma pneumoniae: analysis of the promoters of the ackA and ldh genes (2007), J. Mol. Biol., 371, 596-607.
Organisms: Mycoplasma pneumoniae
Protein: ackA (P75245) (wild-type strain M129 and mutant strains)
Natural substrates and products: ATP + acetate -> ADP + acetyl phosphate
Substrates and products: ATP + acetate -> ADP + acetyl phosphate (transcriptional control of the ackA gene)
Specific activity: transcription initiation and regulation controlled in a carbon source dependent manner, ackA gene encoding acetate kinase is strongly expressed in the presence of glucose, promoter mapping by primer extension, promoter recognition sites studied by promoter deletion analysis, -35 region seems to be of minor importance
Cloning: expressed in Escherichia coli, reporter system used that allows cloning of promoter fragments in front of a promoterless lacZ gene and insertion in Mycoplasma pneumoniae
Purification: gel filtration

Chittori, S.; Savithri, H.S.; Murthy, M.R. Preliminary X-ray crystallographic studies on acetate kinase (AckA) from Salmonella typhimurium in two crystal forms (2011), Acta Crystallogr. Sect. F, 67, 1658-1661.
Organisms: Salmonella enterica subsp. enterica serovar Typhimurium
Crystal structure: crystallized in two different crystal forms using the microbatch-under-oil method. Structural differences between two crystal forms of StAckA are observed. Form I crystals diffract to 2.70 A resolution and form II crystals, diffract to a higher resolution of 2.35 A
Cloning: expressed in Escherichia coli as a His-tagged fusion protein
Names used: StAckA

Chittori, S.; Savithri, H.S.; Murthy, M.R. Structural and mechanistic investigations on Salmonella typhimurium acetate kinase (AckA): identification of a putative ligand binding pocket at the dimeric interface (2012), BMC Struct. Biol., 12, 24.
Organisms: Salmonella enterica subsp. enterica serovar Typhimurium
Protein: ackA (P63411)
Substrates and products: ATP + acetate <=> ADP + acetyl phosphate; ATP + formate -> ADP + formyl phosphate; ATP + propionate -> ADP + propionyl phosphate; CTP + acetate -> CDP + acetyl phosphate; GTP + acetate -> GDP + acetyl phosphate; UTP + acetate -> UDP + acetyl phosphate
Metals and ions: Co2+ (Vmax: 15%, compared to Mg2+ or Mn2+); Mg2+ (Vmax: 100%); Mn2+ (Vmax: 100%); Ni2+ (Vmax: 5%, compared to Mg2+ or Mn2+)
Inhibitors (-): 2,4-diaminobutyric acid; 2-oxobutyrate; 2-oxoglutarate; citrate; succinate
IC50: 3 mM for 2-oxobutyrate (pH 7.5, 37°C); 5 mM for 2,4-diaminobutyric acid (pH 7.5, 37°C); 7 mM for 2-oxoglutarate (pH 7.5, 37°C); 63 mM for citrate (pH 7.5, 37°C); 75 mM for succinate (pH 7.5, 37°C)
KM: 0.07 mM for ATP (co-substrate: acetate, pH 7.5, 37°C); 0.075 mM for ATP (co-substrate: propionate, pH 7.5, 37°C); 0.078 mM for GTP (co-substrate: acetate, pH 7.5, 37°C); 0.088 mM for CTP (co-substrate: acetate, pH 7.5, 37°C); 0.096 mM for UTP (co-substrate: acetate, pH 7.5, 37°C); 0.1 mM for ADP (co-substrate: acetate, pH 7.5, 37°C); 0.28 mM for acetyl phosphate (pH 7.5, 37°C); 1.2 mM for acetate (pH 7.5, 37°C); 11.2 mM for propionate (pH 7.5, 37°C); 13.5 mM for formate (pH 7.5, 37°C); 13.5 mM for ATP (co-substrate: formate, pH 7.5, 37°C)
kcat: 870 s-1 for ATP (co-substrate: formate, pH 7.5, 37°C); 880 s-1 for formate (pH 7.5, 37°C); 900 s-1 for ATP (co-substrate: propionate, pH 7.5, 37°C); 940 s-1 for propionate (pH 7.5, 37°C); 1170 s-1 for ATP (co-substrate: acetate, pH 7.5, 37°C); 1180 s-1 for acetate (pH 7.5, 37°C); 1750 s-1 for ADP (co-substrate: acetate, pH 7.5, 37°C); 1764 s-1 for acetyl phosphate (pH 7.5, 37°C)
kcat/KM: 68 mM-1 s-1 for formate (pH 7.5, 37°C); 85 mM-1 s-1 for propionate (pH 7.5, 37°C); 985 mM-1 s-1 for acetate (pH 7.5, 37°C); 6300 mM-1 s-1 for acetyl phosphate (pH 7.5, 37°C); 10240 mM-1 s-1 for ATP (co-substrate: formate, pH 7.5, 37°C); 11350 mM-1 s-1 for ATP (co-substrate: propionate, pH 7.5, 37°C); 16860 mM-1 s-1 for ATP (co-substrate: acetate, pH 7.5, 37°C); 17650 mM-1 s-1 for ADP (co-substrate: acetate, pH 7.5, 37°C)
Molecular weight: 45000 Da (calculated from cDNA)
pH optimum: 7.5 (assay at)
pH range: 7.2-7.5 (optimal pH range)
Temperature optimum: 37 °C (assay at)
Temperature range: 35-37 °C (optimal temperature range)
Storage: 4°C, 15 days, no loss of activity
Crystal structure: crystal structures of Salmonella typhimurium AckA unliganded (Form-I, 2.70 A resolution) and citrate-bound (Form-II, 1.90 A resolution) are reported. Unexpectedly, Form-II StAckA structure show a drastic change in the conformation of residues 230-300 compared to that of Form-I
Cloning: expressed in Escherichia coli
Purification: using Ni-NTA chromatography
Names used: StAckA